Biosynthesis of cofactors (SABIO-RK pathway) (part 2 of 2)

96. 2 H+ + Siroheme <-> Fe2+ + Sirohydrochlorin
97. NADP+ + Gulonate <-> H+ + NADPH + Glucuronate
   aldehyde reductase (EC 1.1.1.21): Homo sapiens AKR1B10 (O60218), AKR1B1 (P15121)
98. NAD+ + Homoisocitrate <-> NADH + H+ + CO2 + 2-Oxoadipate
   homoisocitrate dehydrogenase (EC 1.1.1.87): Thermus thermophilus
   isocitrate dehydrogenase (NADP+) (EC 1.1.1.42): Thermus thermophilus
99. Phosphoenolpyruvate + Sulfite <-> (2R)-2-Phospho-3-sulfolactate
   phosphosulfolactate synthase (EC 4.4.1.19): Methanocaldococcus jannaschii comA (Q57703)
   cofactors: Mg2+
100. Precorrin 8X <-> Hydrogenobyrinate
   precorrin-8X methylmutase (EC 5.4.99.61): Pseudomonas denitrificans cobH (P21638)
101. H2O + Formylkynurenine <-> Formate + L-Kynurenine
102. H2O + L-Formylkynurenine <-> Formate + L-Kynurenine
   arylformamidase (EC 3.5.1.9): Cupriavidus metallidurans kynB (P0C8P4); Mus musculus Afmid (Q8K4H1)
103. H2O + L-Galactono-1,4-lactone <-> L-Galactonate
   gluconolactonase (EC 3.1.1.17): Rattus norvegicus
104. ATP + Thiamine monophosphate <-> ADP + Thiamine diphosphate
   dTMP kinase (EC 2.7.4.9): Homo sapiens DTYMK (P23919); Mus musculus Dtymk (P97930); Rattus norvegicus
105. L-Glutamate + GTP + Coenzyme F420-1 <-> Phosphate + GDP + Coenzyme gamma-F420-2
   coenzyme F420-1:gamma-L-glutamate ligase (EC 6.3.2.34): Methanocaldococcus jannaschii cofE (Q58178)
106. ATP + L-Glutamate + Tetrahydrofolyl-[Glu](n) <-> ADP + Phosphate + Tetrahydrofolyl-[Glu](n)
107. L-Glutamate + GTP + Coenzyme F420-0 <-> Phosphate + GDP + Coenzyme F420-1
   coenzyme F420-0:L-glutamate ligase (EC 6.3.2.31): Methanocaldococcus jannaschii cofE (Q58178)
108. ATP + L-Glutamate + 5,6,7,8-Tetrahydrofolate <-> ADP + Phosphate + Tetrahydrofolyl-[Glu](2)
109. ATP + L-Glutamate + Dihydropteroate <-> ADP + Phosphate + Dihydrofolate
   dihydrofolate synthase (EC 6.3.2.12): Escherichia coli folC (P08192)
110. 4-Amino-4-deoxychorismate <-> Pyruvate + 4-Aminobenzoate
111. ATP + Adenosyl cobinamide <-> ADP + Adenosyl cobinamide phosphate
112. GTP + Adenosyl cobinamide <-> GDP + Adenosyl cobinamide phosphate
113. ATP + 4-Amino-2-methyl-5-phosphomethylpyrimidine <-> ADP + 2-Methyl-4-amino-5-hydroxymethylpyrimidine diphosphate
114. GTP + D-Mannose 1-phosphate <-> Diphosphate + GDPmannose
   mannose-1-phosphate guanylyltransferase (EC 2.7.7.13): Pseudomonas aeruginosa algA (P07874); Sus scrofa GMPPB (P0C5I2)
   inhibitors (-): D-Glucose 1-phosphate; GDP; GDPglucose; GMP
115. GTP + D-Mannose 1-phosphate <-> Diphosphate + GDP-D-mannose
   mannose-1-phosphate guanylyltransferase (EC 2.7.7.13): Bos taurus GMPPB (Q2YDJ9); Pseudomonas aeruginosa algA (P07874); Sus scrofa GMPPB (P0C5I2)
   cofactors: Mg2+
116. NAD+ + 4-Phospho-D-erythronate <-> NADH + H+ + 2-Oxo-3-hydroxy-4-phosphobutanoate
117. H2O + N1-(5-Phospho-alpha-D-ribosyl)-5,6-dimethylbenzimidazole <-> Phosphate + alpha-Ribazole
118. H2O + Pyridine-2,3-dicarboxylate <-> 2-Amino-3-carboxymuconate semialdehyde
119. Phosphate + 2 H2O + Pyridine-2,3-dicarboxylate <-> Glycerone phosphate + Iminoaspartate
120. 2-Succinylbenzoyl-CoA <-> H2O + 1,4-Dihydroxy-2-naphthoyl-CoA
121. 2-Amino-3-oxo-4-phosphonooxybutyrate <-> CO2 + 3-Amino-2-oxopropyl phosphate
122. N6-(1,2-Dicarboxyethyl)-AMP <-> AMP + Fumarate
   adenylosuccinate lyase (EC 4.3.2.2): Bacillus subtilis purB (P12047); Homo sapiens ADSL (P30566)
   inhibitors (-): Adenosine phosphonobutyrate diphosphate
123. NADP+ + L-Gulonate <-> H+ + NADPH + D-Glucuronate
   alcohol dehydrogenase (NADP+) (EC 1.1.1.2): Gallus gallus; Homo sapiens AKR1A1 (P14550); Mus musculus; Sus scrofa AKR1A1 (P50578)
   aldehyde reductase (EC 1.1.1.21): Bos taurus; Homo sapiens AKR1B1 (P15121); Oryctolagus cuniculus AKR1B1 (P15122); Sus scrofa AKR1B1 (P80276)
   With NAD(+) or NADP(+) as acceptor (EC 1.1.1): Mus musculus
   glucuronate reductase (EC 1.1.1.19): Homo sapiens
   D-galacturonate reductase (EC 1.1.1.365): Trichoderma reesei gar1 (Q3ZFI7)
   inhibitors (-): p-Hydroxymercuribenzoate
124. (R)-4'-Phosphopantothenoyl-L-cysteine <-> CO2 + 4'-Phosphopantetheine
   phosphopantothenoylcysteine decarboxylase (EC 4.1.1.36): Bos taurus PPCDC (Q58DB8); Equus caballus; Escherichia coli coaBC (P0ABQ0); Homo sapiens PPCDC (Q96CD2); Oryctolagus cuniculus; Rattus norvegicus; Sus scrofa
   activators (+): Mg2+
   inhibitors (-): Pyridoxal phosphate
   cofactors: Riboflavin-5-phosphate
125. 5-Aminolevulinate <-> (S)-4-Amino-5-oxopentanoate
126. 2 5-Aminolevulinate <-> 2 H2O + Porphobilinogen
   porphobilinogen synthase (EC 4.2.1.24): Escherichia coli hemB (P0ACB2)
   cofactors: Zn2+
127. ATP + Formate + 5,6,7,8-Tetrahydrofolate <-> ADP + Phosphate + 10-Formyltetrahydrofolate
   formate---tetrahydrofolate ligase (EC 6.3.4.3): Leishmania major FTHS (Q4Q735); Methylobacterium extorquens fhs (Q83WS0); Pisum sativum; Sus scrofa
   inhibitors (-): 2,4-Diamino-6-(3,4-dichlorophenoxy)-quinazoline; 2,4-Diamino-6-benzyl-5-(3-phenylpropyl)-pyrimidine; 5,10-CO-THF; Methotrexate
128. NADP+ + 5,6,7,8-Tetrahydrofolate <-> H+ + NADPH + Dihydrofolate
   dihydrofolate reductase (EC 1.5.1.3): Bos taurus DHFR (P00376); Crithidia fasciculata Q23695; Crithidia oncopelti T1YUK5; Enterococcus faecalis; Enterococcus faecium folA (P00380); Escherichia coli P00383, folA (P0ABQ4), folM (P0AFS3); Gallus gallus DHFR (P00378); Geobacillus stearothermophilus; Homo sapiens DHFR (P00374); Lactobacillus casei folA (P00381); Leishmania major LmjF06.0860 (P07382), PTR1 (Q01782); Leishmania tarentolae PTR1 (P42556); Leishmania tropica; Mus musculus Dhfr (P00375); Plasmodium falciparum P13922, Q8I1R6; Pneumocystis carinii P16184; Pneumocystis jiroveci DHFR (Q9UUP5); Rattus norvegicus Dhfr (Q920D2); Toxoplasma gondii Q07422; Trypanosoma brucei brucei Q27783; Trypanosoma cruzi Q27793; unknown prokaryotic organism
   methylenetetrahydrofolate dehydrogenase (NADP+) (EC 1.5.1.5): Pisum sativum Q9ZTV0
   inhibitors (-): 10-Deaza-10-ethylaminopterin; 2,4-Diamino-1-(4'-butylphenyl)-1,6-dihydro-6,6-dimethyl-1,3,5-triazine; 2,4-Diamino-6-[N-(1'-naphthylmethylene)amino]quinazoline; 2,4-Diamino-6-[N-(2',3',4'-trimethoxybenzyl)(methyl)amino]quinazoline; 2,4-Diamino-6-[N-(2',3',4'-trimethoxybenzyl)amino]quinazoline; 2,4-Diamino-6-[N-(2',3'-naphthyl)(methyl)amino]quinazoline; 2,4-Diamino-6-[N-(2',4',5'-trimethoxybenzyl)amino]quinazoline; 2,4-Diamino-6-[N-(2',4',6'-trimethoxybenzyl)amino]quinazoline; 2,4-Diamino-6-[N-(2',4'-dimethoxybenzyl)(methyl)amino]-quinazoline; 2,4-Diamino-6-[N-(2',4'-dimethoxybenzyl)amino]quinazoline; 2,4-Diamino-6-[N-(2',5'-dimethoxybenzyl)-N-methylamino]pyrido[2,3-d]pyrimidine; 2,4-Diamino-6-[N-(2',5'-dimethoxybenzyl)-N-methylamino]quinazoline; 2,4-Diamino-6-[N-(2',5'-dimethoxybenzyl)amino]pyrido[2,3-d]pyrimidine; 2,4-Diamino-6-[N-(2',5'-dimethoxybenzyl)amino]quinazoline; 2,4-Diamino-6-[N-(3',4',5'-trimethoxybenzyl)amino]pyrido[2,3-d]pyrimidine; 2,4-Diamino-6-[N-(3',4',5'-trimethoxybenzyl)amino]quinazoline; 2,4-Diamino-6-[N-(3',4'-dimethoxybenzyl)-N-methylamino]quinazoline; 2,4-Diamino-6-[N-(3',5'-dimethoxybenzyl)-N-methylamino]pyrido[2,3-d]pyrimidine; 2,4-Diamino-6-[N-(3',5'-dimethoxybenzyl)amino]quinazoline; 2,4-Diamino-6-[N-(benzyl)amino]quinazoline; 2,4-Diamino-6-butylpyrido[2,3-d]pyrimidine; 2,4-Diaminopteridine; 2-Amino-1,4-dihydro-4,4,7,8-tetramethyl-s-triazino(1,2-a)-benzimidazole; 3-Amino-1-methyl-5H-pyrido(4,3-b)indole acetate; Aminopterin; Cycloguanil; Methotrexate; Methotrexate alpha,gamma-diamide; PY957; Piritrexim; Pyrimethamine; Trimethoprim; Trimetrexate
129. NAD+ + 5,6,7,8-Tetrahydrofolate <-> NADH + H+ + Folate
130. NAD+ + 5,6,7,8-Tetrahydrofolate <-> NADH + H+ + Dihydrofolate
   dihydrofolate reductase (EC 1.5.1.3): Escherichia coli; Homo sapiens DHFR (P00374); Mus musculus; unknown prokaryotic organism
131. 2 NADP+ + 5,6,7,8-Tetrahydrofolate <-> 2 H+ + 2 NADPH + Folate
   dihydrofolate reductase (EC 1.5.1.3): Lactobacillus casei folA (P00381); Leishmania major LmjF06.0860 (P07382), PTR1 (Q01782); Leishmania tarentolae PTR1 (P42556); Mus musculus
   pteridine reductase (EC 1.5.1.33): Leishmania major PTR1 (Q01782)
   inhibitors (-): 5-Deazatetrahydrofolate; Methotrexate
132. L-Alanine + 6-Carboxyhexanoyl-CoA <-> Coenzyme A + CO2 + 8-Amino-7-oxononanoate
   8-amino-7-oxononanoate synthase (EC 2.3.1.47): Escherichia coli bioF (P12998); Lysinibacillus sphaericus bioF (P22806); Mycobacterium tuberculosis bioF1 (P9WQ87); Thermus thermophilus TTHA1582 (Q5SHZ8)
   inhibitors (-): 2-Amino-3-hydroxy-2-methylnonadioic acid; 4-Carboxybutyl(1-amino-1-carboxyethyl)phosphonate; 8-Amino-7-oxo-8-phosphonononanoic acid; D-8-Amino-7-oxononanoate; D-Alanine
133. 2 NAD+ + H2O + UDPglucose <-> 2 NADH + H+ + UDPglucuronate
   UDP-glucose 6-dehydrogenase (EC 1.1.1.22): Arabidopsis thaliana UGD4 (Q9FM01), UGD3 (Q9LF33), UGD2 (Q9LIA8); Escherichia coli ugd (P76373); Homo sapiens UGDH (O60701); Lilium longiflorum; Phaseolus vulgaris; Streptococcus pyogenes hasB (P0C0F4); Zea mays
   inhibitors (-): UDPgalacturonate; UDPxylose
134. Chorismate <-> Isochorismate
   isochorismate synthase (EC 5.4.4.2): Arabidopsis thaliana; Catharanthus roseus Q9ZPC0; Escherichia coli entC (P0AEJ2), menF (P38051)
   activators (+): 2-Mercaptoethanol
   inhibitors (-): N-Ethylmaleimide
   cofactors: Mg2+
135. ATP + UMP <-> ADP + UDP
   UMP/CMP kinase (EC 2.7.4.14): Dictyostelium discoideum pyrK (P20425); Escherichia coli; Homo sapiens CMPK1 (P30085), CMPK2 (Q5EBM0)
   UMP kinase (EC 2.7.4.22): Bacillus subtilis pyrH (O31749); Escherichia coli pyrH (P0A7E9); Haemophilus influenzae pyrH (P43890); Neisseria meningitidis pyrH (P65932); Staphylococcus aureus pyrH (Q2FZ22); Streptococcus pneumoniae pyrH (Q97R83)
   guanylate kinase (EC 2.7.4.8): Arabidopsis thaliana GK-1 (P93757)
   (d)CMP kinase (EC 2.7.4.25): Escherichia coli cmk (P0A6I0); Mycobacterium tuberculosis cmk (P9WPA9)
   activators (+): 1,4-Dithiothreitol; GMP-PNP; GTP
   inhibitors (-): CMP; P1-(Adenosine-5')-P5-(uridine-5')-pentaphosphate; UTP
   cofactors: Mg2+; Mn2+
136. S-Adenosyl-L-methionine + Precorrin 4 <-> S-Adenosyl-L-homocysteine + Precorrin 5
137. ATP + 4'-Phosphopantetheine <-> Diphosphate + Dephospho-CoA
   pantetheine-phosphate adenylyltransferase (EC 2.7.7.3): Arabidopsis thaliana COAD (Q9ZPV8); Escherichia coli; Homo sapiens COASY (Q13057); Rattus norvegicus; Sus scrofa
   inhibitors (-): Coenzyme A
   cofactors: Mg2+
138. ATP + (R)-Pantothenate <-> ADP + D-4'-Phosphopantothenate
   pantothenate kinase (EC 2.7.1.33): Arabidopsis thaliana PANK2 (Q8L5Y9); Aspergillus nidulans panK (O93921); Bacillus subtilis coaX (P37564); Escherichia coli coaA (P0A6I3); Helicobacter pylori coaX (O25533); Homo sapiens PANK2 (Q9BZ23), PANK3 (Q9H999); Mus musculus Pank1 (Q8K4K6), Pank3 (Q8R2W9); Mycobacterium tuberculosis coaA (P9WPA7); Rattus norvegicus Pank4 (Q923S8); Staphylococcus aureus coaW (Q2FWC7); Thermococcus kodakaraensis TK2141 (Q5JHF1); Thermotoga maritima coaX (Q9WZY5)
   activators (+): L-Carnitine
   inhibitors (-): Acetyl-CoA; Coenzyme A; Malonyl-CoA; N-Heptylpantothenamide; N-Nonylpantothenamide; N-Pentylpantothenamide; Palmitoyl-CoA
   cofactors: Mg2+
139. 4-(1-D-Ribitylamino)-5-amino-2,6-dihydroxypyrimidine + 3,4-Dihydroxy-2-butanone 4-phosphate <-> Phosphate + 2 H2O + 6,7-Dimethyl-8-(1-D-ribityl)lumazine
   6,7-dimethyl-8-ribityllumazine synthase (EC 2.5.1.78): Aquifex aeolicus ribH (O66529); Escherichia coli ribE (P61714); Methanocaldococcus jannaschii ribH (Q57751); Saccharomyces cerevisiae RIB4 (P50861); Schizosaccharomyces pombe rib4 (Q9UUB1)
   inhibitors (-): Riboflavin
140. H2O + 5,10-Methenyltetrahydrofolate <-> H+ + 10-Formyltetrahydrofolate
   methenyltetrahydrofolate cyclohydrolase (EC 3.5.4.9): Oryctolagus cuniculus; Photobacterium phosphoreum folD (P51696); Sus scrofa
   inhibitors (-): ATP; Folate; NAD+; NADP+
141. O2 + Pyridoxine phosphate <-> Pyridoxal phosphate + H2O2
   pyridoxal 5'-phosphate synthase (EC 1.4.3.5): Escherichia coli pdxH (P0AFI7); Homo sapiens PNPO (Q9NVS9)
   inhibitors (-): 4-Deoxypyridoxine 5'-phosphate
   cofactors: Riboflavin-5-phosphate
142. O2 + 3-Hydroxyanthranilate <-> 2-Amino-3-carboxymuconate semialdehyde
   3-hydroxyanthranilate 3,4-dioxygenase (EC 1.13.11.6): Cupriavidus metallidurans nbaC (Q1LCS4)
   cofactors: Fe2+
143. GTP + Adenosyl cobinamide phosphate <-> Diphosphate + Adenosine-GDP-cobinamide
   adenosylcobinamide-phosphate guanylyltransferase (EC 2.7.7.62): Methanocaldococcus jannaschii
144. 2 NAD+ + H2O + UDP-D-glucose <-> 2 NADH + H+ + UDPglucuronate
   UDP-glucose 6-dehydrogenase (EC 1.1.1.22): Saccharum hybrid
   inhibitors (-): UDPxylose
145. 2-Oxoglutarate + Isochorismate <-> CO2 + 5-Enolpyruvoyl-6-hydroxy-2-succinyl-cyclohex-3-ene-1-carboxylate
   2-succinyl-5-enolpyruvyl-6-hydroxy-3-cyclohexene-1-carboxylic-acid synthase (EC 2.2.1.9): Bacillus subtilis menD (P23970)
   cofactors: Mg2+
146. ATP + Riboflavin-5-phosphate <-> Diphosphate + FAD
   FAD synthetase (EC 2.7.7.2): Homo sapiens FLAD1 (Q8NFF5); Methanocaldococcus jannaschii; Rattus norvegicus
   cofactors: Mg2+
147. 2-Methyl-4-amino-5-hydroxymethylpyrimidine diphosphate + 4-Methyl-5-(2-phosphoethyl)-thiazole <-> Diphosphate + Thiamine monophosphate
   thiamine-phosphate diphosphorylase (EC 2.5.1.3): Arabidopsis thaliana TH1 (Q5M731); Escherichia coli thiE (P30137); Zea mays bth1 (Q2UVH9)
   inhibitors (-): ATP
148. S-Adenosyl-L-methionine + 8-Amino-7-oxononanoate <-> 7,8-Diaminononanoate + S-Adenosyl-4-methylthio-2-oxobutanoate
   adenosylmethionine---8-amino-7-oxononanoate transaminase (EC 2.6.1.62): Escherichia coli bioA (P12995); Mycobacterium tuberculosis bioA (P9WQ81)
   inhibitors (-): 4-(4c-Aminocyclohexa-2,5-dien-1r-yl)propanol; 7-Amino-8-oxononanoate; Adenine; Adenosine; Amiclenomycin; S-Adenosyl-L-(2-hydroxy-4-methylthio)butanoate; S-Adenosyl-L-ethionine
   cofactors: Pyridoxal phosphate; Pyridoxamine phosphate
149. 2 S-Adenosyl-L-methionine + Uroporphyrinogen III <-> 2 S-Adenosyl-L-homocysteine + Precorrin 2
   uroporphyrinogen-III C-methyltransferase (EC 2.1.1.107): Methanobacterium ivanovii cobA (P29564)
150. 2 S-Adenosyl-L-methionine + Coproporphyrinogen III <-> 2 L-Methionine + 2 CO2 + 2 5'-Deoxyadenosine + Protoporphyrinogen IX
151. Phosphate + Diphosphate + S-Adenosyl-L-methionine <-> ATP + H2O + L-Methionine
   methionine adenosyltransferase (EC 2.5.1.6): Bacillus subtilis metK (P54419); Escherichia coli metK (P0A817); Mammalia; Rattus norvegicus Mat2a (P18298)
   activators (+): Cs+; K+; Li+; Mg2+; NH4+; Na+; TI+
   inhibitors (-): Adenylyl imidodiphosphate; S-Carbamylcysteine; Triphosphate
   cofactors: Mg2+
152. Heme <-> Heme O
153. H+ + NADPH + all-trans-Retinal <-> NADP+ + Retinol
   alcohol dehydrogenase (NADP+) (EC 1.1.1.2): Rana perezi ADH8 (O57380)
   retinol dehydrogenase (EC 1.1.1.105): Homo sapiens RDH11 (Q8TC12)
   aldehyde reductase (EC 1.1.1.21): Homo sapiens AKR1B10 (O60218), AKR1B1 (P15121)
   inhibitors (-): Tolrestat
154. H2O + (2R)-2-Phospho-3-sulfolactate <-> Phosphate + (2R)-3-Sulfolactate
155. H+ + NADPH + O2 + L-Kynurenine <-> H2O + NADP+ + 3-Hydroxy-L-kynurenine
   kynurenine 3-monooxygenase (EC 1.14.13.9): Cytophaga hutchinsonii kmo (Q11PP7); Homo sapiens KMO (O15229); Pseudomonas fluorescens kmo (Q84HF5); Rattus norvegicus Kmo (O88867)
   inhibitors (-): (3-Nitrobenzoyl)alanine; 3-(5-Chloro-6-methyl-2-oxo-1,3-benzoxazol-3-yl)propanoic acid; 3-[5-Chloro-2-oxo-6-(pyridin-2-ylmethoxy)-1,3-benzoxazol-3-yl]propanoic acid; 3-[5-Chloro-2-oxo-6-[(1R)-1-pyridin-2-ylethoxy]-1,3-benzoxazol-3-yl]propanoic acid; 3-[5-Chloro-6-[(1R)-1-(6-methylpyridazin-3-yl)ethoxy]-1,2-benzoxazol-3-yl]propanoic acid; 3-[5-Chloro-6-[(1R)-1-pyridin-2-ylethoxy]-1,2-benzoxazol-3-yl]propanoic acid; 5-[(3-Nitrophenyl)methyl]-2H-tetrazole; 6-(3,4-Dichlorophenyl)pyrimidine-4-carboxylic acid; Pyridoxal; Pyridoxal phosphate
   cofactors: FAD
156. Tetrahydrofolyl-[Glu](n) <-> 5,6,7,8-Tetrahydrofolate + Poly-L-glutamate
157. NAD+ + Dihydrofolate <-> NADH + H+ + Folate
158. NADP+ + Dihydrofolate <-> H+ + NADPH + Folate
   dihydrofolate reductase (EC 1.5.1.3): Bos taurus DHFR (P00376); Lactobacillus casei folA (P00381); Leishmania tarentolae PTR1 (P42556)
   pteridine reductase (EC 1.5.1.33): Leishmania tarentolae
159. Pyruvate + ATP <-> Phosphoenolpyruvate + ADP
   pyruvate kinase (EC 2.7.1.40): Amycolatopsis methanolica A0A076MW80; Arabidopsis thaliana PKP3 (Q93Z53), PKP2 (Q9FLW9), PKP1 (Q9LIK0); Bos taurus PKM (B3IVN4), PKLR (Q1JPG7); Brassica napus; Canis familiaris; Chlamydia trachomatis pyk (B0B7Q0); Columba livia; Coprinopsis lagopus; Corynebacterium glutamicum pyk (Q46078); Cupriavidus necator; Escherichia coli pykF (P0AD61); Homo sapiens PKM (P14618), PKLR (P30613); Lactococcus lactis subsp. cremoris pyk (A2RKA3); Lactococcus lactis subsp. lactis pyk (Q07637); Mucor rouxii; Mus musculus Pkm (P52480), Pklr (P53657); Mustela vison; Oryctolagus cuniculus PKM (P11974); Plasmodium falciparum; Rattus norvegicus Pklr (B1WBN9), Pkm (P11980), Pklr (P12928); Ricinus communis Q43117; Saccharomyces cerevisiae CDC19 (P00549), PCK1 (P10963), PYK2 (P52489); Saccharomyces pastorianus; Schistosoma mansoni; Spinacia oleracea; Streptococcus mutans; Streptococcus sanguis; Synechococcus elongatus; Toxoplasma gondii; Trachemys scripta; Trichomonas vaginalis TVAG_015950 (A2DP65), TVAG_373720 (A2FQR3); Trypanosoma brucei PYK1 (P30615), PYK2 (P30616); Trypanosoma cruzi; Ustilago maydis UMAG_00157 (A0A0D1E735); Zapus hudsonius; Zymomonas mobilis ZMO0152 (Q5NR78)
   activators (+): 2,3-Bisphosphoglycerate; 2-(2-Cyanoethenyl)-3-(1-pyrrolyl)-4,6-dimethylthieno[2,3-b]pyridine; 2-Deoxy-D-glucose 6-phosphate; 2-Deoxy-D-ribose 5-phosphate; 2-Hydroxy-5-(pyrimidine-4-yl)-6-[4-(trifluoromethyl)phenyl]-3-pyridinecarbonitrile; 5-Phospho-alpha-D-ribose 1-diphosphate; 6-Phosphogluconate; AMP; Aspartate; Citrate; Co2+; D-Arabinose 5-phosphate; D-Erythrose 4-phosphate; D-Fructose 1,6-bisphosphate; D-Fructose 6-phosphate; D-Galactose 6-phosphate; D-Glucosamine 6-phosphate; D-Glucose 6-phosphate; D-Mannose 6-phosphate; D-Ribose 1,5-bisphosphate; D-Ribose 5-phosphate; D-Ribulose 5-phosphate; D-Sedoheptulose 1,7-bisphosphate; D-Sedoheptulose 7-phosphate; D-Tagatose 1,6-bisphosphate; D-Tagatose 6-phosphate; D-Xylulose 5-phosphate; FDP; Fructose 1,6-bisphosphate; Fructose 1-phosphate; Fructose 2,6-bisphosphate; Fructose 6-phosphate; Glucose 1,6-bisphosphate; Glucose 1-phosphate; Glucose 6-phosphate; Glyceraldehyde 3-phosphate; Glycerate 3-phosphate; Glycerone phosphate; L-Aspartate; Mg2+; Mn2+; Phosphate; Ribose 5-phosphate; Ribulose 1,5-bisphosphate; alpha-Glycerol phosphate
   inhibitors (-): (E)-3-Cyanophosphoenolpyruvate; (E)-Phosphoenol-2-ketobutyrate; (Z)-Phosphoenol-2-ketobutyrate; 1-Hydroxycyclopropane carboxylic acid; 2,3-Bisphosphoglycerate; 2-Oxoglutarate; 2-Phospho-D-glycerate; 2-Phosphoglycolate; 3'-Isopropyl-3,5-diiodo-L-thyronine; 3,3'5-Triiodothyropropionic acid; AMP; Alanine; Ba2+; Ca2+; Chloroquine; Citrate; CrATP; Cu2+; D-Phospholactate; Diphosphate; Fructose 1,6-bisphosphate; GTP; Glutamate; Glycerate 3-phosphate; Hycanthone; Isocitrate; L-Alanine; L-Glutamate; L-Phenylalanine; L-Phospholactate; L-Thyroxine; Malate; Maleate; Mg2+; NaCl; Ni2+; Oxalate; Phenethylbiguanide; Phenylalanine; Phosphate; Potassium sulfate; Quercetin; Rutin; Triiodothyronine; Tromethamine; Zn2+
   cofactors: Co2+; Fructose 1,6-bisphosphate; Glucose 6-phosphate; K+; Mg2+; Mn2+; NH4+
160. 4-Aminobenzoate + 2-Amino-4-hydroxy-6-hydroxymethyl-7,8-dihydropteridine <-> H2O + Dihydropteroate
161. GDPmannose <-> GDP-L-galactose
162. GDP-D-mannose <-> GDP-L-galactose
   GDP-mannose 3,5-epimerase (EC 5.1.3.18): Arabidopsis thaliana At5g28840 (Q93VR3); Oryza sativa GME-1 (A3C4S4)
   activators (+): NAD+
   inhibitors (-): GDP-L-fucose
163. H2O + 1,4-Dihydroxy-2-naphthoyl-CoA <-> Coenzyme A + 1,4-Dihydroxy-2-naphthoate
164. H2O + 4 Porphobilinogen <-> 4 NH3 + Hydroxymethylbilane
   hydroxymethylbilane synthase (EC 2.5.1.61): Escherichia coli hemC (P06983); Homo sapiens HMBS (P08397); Rattus norvegicus
165. UDPglucuronate <-> UDP-D-galacturonate
   UDP-glucuronate 4-epimerase (EC 5.1.3.6): Anabaena flos-aquae; Arabidopsis thaliana GAE4 (O22141), GAE1 (Q9M0B6)
   inhibitors (-): AMP; NAD+; NADP+; UDPglucose; UDPxylose; UMP
166. ATP + UDP <-> ADP + UTP
   nucleoside-diphosphate kinase (EC 2.7.4.6): Acanthamoeba polyphaga mimivirus NDK (Q5UQL3); Rattus norvegicus Nme2 (P19804), Nme1 (Q05982); Saccharomyces cerevisiae YNK1 (P36010)
   enzyme (EC ): Saccharomyces cerevisiae
   cofactors: Mg2+
167. ATP + Dephospho-CoA <-> ADP + Coenzyme A
   dephospho-CoA kinase (EC 2.7.1.24): Escherichia coli; Homo sapiens COASY (Q13057); Rattus norvegicus Dcakd (Q6AY55); Sus scrofa
   cofactors: Mg2+
168. 2 6,7-Dimethyl-8-(1-D-ribityl)lumazine <-> Riboflavin + 4-(1-D-Ribitylamino)-5-amino-2,6-dihydroxypyrimidine
   riboflavin synthase (EC 2.5.1.9): Bacillus subtilis ribH (P11998); Escherichia coli ribC (P0AFU8)
   inhibitors (-): Pyrimido(5,4-g)pteridine
169. H2O + Pyridoxal phosphate <-> Phosphate + Pyridoxal
   pyridoxal phosphatase (EC 3.1.3.74): Homo sapiens PHOSPHO2 (Q8TCD6), PDXP (Q96GD0)
   activators (+): Mg2+
   cofactors: Mg2+
170. ATP + CO2 + 7,8-Diaminononanoate <-> ADP + Phosphate + Dethiobiotin
   dethiobiotin synthase (EC 6.3.3.3): Escherichia coli bioD1 (P13000); Mycobacterium tuberculosis bioD (P9WPQ5)
   cofactors: Mg2+
171. NAD+ + Precorrin 2 <-> NADH + H+ + Sirohydrochlorin
172. Heme O <-> Heme A
173. NAD+ + Retinol <-> NADH + H+ + all-trans-Retinal
   alcohol dehydrogenase (EC 1.1.1.1): Homo sapiens ADH1B (P00325), ADH4 (P08319); Mesocricetus auratus; Mus musculus Adh1 (P00329), Adh4 (Q9QYY9)
   retinol dehydrogenase (EC 1.1.1.105): Homo sapiens RDH16 (O75452), RDH11 (Q8TC12)
   inhibitors (-): Tween 80
174. NAD+ + (2R)-3-Sulfolactate <-> NADH + H+ + 3-Sulfopyruvate
175. H2O + 3-Hydroxy-L-kynurenine <-> L-Alanine + 3-Hydroxyanthranilate
   kynureninase (EC 3.7.1.3): Aspergillus niger; Cupriavidus metallidurans; Homo sapiens KYNU (Q16719); Penicillium roqueforti; Pseudomonas fluorescens kynU (P83788); Rattus norvegicus Kynu (P70712); Rhizopus stolonifer
   inhibitors (-): o-Methoxybenzoylalanine
   cofactors: Pyridoxal phosphate
176. Hydroxymethylbilane <-> H2O + Uroporphyrinogen III
   uroporphyrinogen-III synthase (EC 4.2.1.75): Escherichia coli hemD (P09126)
177. Diphosphate + UDP-D-galacturonate <-> UTP + D-Galacturonate 1-phosphate
178. ATP + NH3 + UTP <-> ADP + Phosphate + CTP
   CTP synthase (EC 6.3.4.2): Bos taurus; Escherichia coli pyrG (P0A7E5); Lactococcus lactis pyrG (Q9CI75); Lactococcus lactis subsp. cremoris pyrG (O87761); Lactococcus lactis subsp. lactis pyrG (Q9CI75)
   inhibitors (-): (S)-1-Pyrroline-5-carboxylate; 2',3'-Dialdehyde adenosine 5'-triphosphate; GTP
   cofactors: Mg2+
179. ATP + Riboflavin <-> ADP + Riboflavin-5-phosphate
   riboflavin kinase (EC 2.7.1.26): Arabidopsis thaliana FHY (Q84MD8)
   cofactors: Mg2+
180. ATP + Pyridoxal <-> ADP + Pyridoxal phosphate
   pyridoxal kinase (EC 2.7.1.35): Bacillus subtilis pdxK (P39610); Dictyostelium discoideum pykA (Q55EK9); Homo sapiens PDXK (O00764)
   activators (+): K+; Na+
   cofactors: Zn2+
181. 3-Sulfopyruvate <-> CO2 + Sulfoacetaldehyde
   sulfopyruvate decarboxylase (EC 4.1.1.79): Methanocaldococcus jannaschii
182. Uroporphyrinogen III <-> 4 CO2 + Coproporphyrinogen III
183. 3 O2 + Coproporphyrinogen III <-> 3 H2O2 + Coproporphyrin III
   protoporphyrinogen oxidase (EC 1.3.3.4): Bacillus subtilis cgoX (P32397)
   cofactors: FAD
184. O2 + Coproporphyrinogen III <-> 2 H2O + 2 CO2 + Protoporphyrinogen IX
185. NADH + H+ + FAD <-> NAD+ + FADH2
   NADH dehydrogenase (EC 1.6.99.3): Thermus thermophilus TT_C0057 (Q72LK2); Treponema hyodysenteriae
   With NAD(+) or NADP(+) as acceptor (EC 1.5.1): Escherichia coli hmp (P24232); Thermus thermophilus TTHA0961 (Q5SJP7)
   With NADH or NADPH as one donor, and incorporation of one atom of oxygen (EC 1.14.13): Pseudomonas sp. O50215
   FAD reductase (NADH) (EC 1.5.1.37): Burkholderia cepacia tftC (O87008); Cupriavidus necator hmp (P39662); Escherichia coli hmp (P24232); Saccharomyces cerevisiae YHB1 (P39676)
   With NAD(+) or NADP(+) as acceptor (EC 1.1.1): Homo sapiens AIFM1 (O95831)
   phenol 2-monooxygenase (EC 1.14.13.7): Bacillus thermoglucosidasius pheA2 (Q9LAG2)
   flavin reductase (NADH) (EC 1.5.1.36): Acinetobacter baylyi tgnA (Q6F9F5)
   cofactors: Heme
186. ATP + AMP <-> 2 ADP
   adenylate kinase (EC 2.7.4.3): Arabidopsis thaliana ADK1 (O82514), ADK2 (Q9FK35); Bacillus subtilis adk (P16304); Bordetella pertussis adk (J7RC67); Bos taurus AK2 (P08166), AK4 (Q0VCP1); Cyprinus carpio ak1 (P12115); Escherichia coli adk (P69441); Gallus gallus AK1 (P05081); Geobacillus stearothermophilus adk (P27142); Homo sapiens AK1 (P00568), AK7 (Q96M32), AK8 (Q96MA6); Oryctolagus cuniculus; Penicillium chrysogenum ADK1 (B6GZ61); Saccharomyces cerevisiae ADK1 (P07170)
   nucleoside-triphosphate---adenylate kinase (EC 2.7.4.10): Bos taurus AK3 (P08760); Homo sapiens AK4 (P27144)
   guanylate kinase (EC 2.7.4.8): Arabidopsis thaliana GK-1 (P93757)
   nucleoside-phosphate kinase (EC 2.7.4.4): Homo sapiens AK9 (Q5TCS8)
   inhibitors (-): 3'-O-(4-Benzoyl)benzoyl ATP; Bis(5'-adenosyl) pentaphosphate
   cofactors: Mg2+
187. H2O + GTP <-> Formate + 7,8-Dihydroneopterin 3'-triphosphate
   GTP cyclohydrolase I (EC 3.5.4.16): Helicobacter pylori HP_0959 (O25613); Homo sapiens GCH1 (P30793); Rattus norvegicus; Solanum lycopersicum GCH1 (Q8VYU3)
   inhibitors (-): 8-Aminoguanosine triphosphate
188. H+ + NADPH + FAD <-> NADP+ + FADH2
   With NAD(+) or NADP(+) as acceptor (EC 1.5.1): Escherichia coli hpaC (Q57501)
   phenol 2-monooxygenase (EC 1.14.13.7): Bacillus thermoglucosidasius pheA2 (Q9LAG2)
   flavin reductase (NADPH) (EC 1.5.1.30): Homo sapiens BLVRB (P30043)
189. ATP + NAD+ <-> ADP + NADP+
   NAD+ kinase (EC 2.7.1.23): Bacillus subtilis ppnKA (O31612); Escherichia coli nadK (P0A7B3); Homo sapiens NADK (O95544), NADK2 (Q4G0N4); Methanocaldococcus jannaschii MJ0917 (Q58327); Micrococcus luteus Q8VUL9; Mycobacterium tuberculosis ppnK (P9WHV7); Salmonella typhimurium nadK (P65774)
   activators (+): Pyridine-2,3-dicarboxylate
   inhibitors (-): NADH; NADPH
   cofactors: Mg2+
190. Phosphate + 7,8-Dihydroneopterin <-> H2O + Dihydroneopterin phosphate
191. ATP + ADP <-> ATP + ADP
   nucleoside-diphosphate kinase (EC 2.7.4.6): Rattus norvegicus Nme2 (P19804), Nme1 (Q05982); Saccharomyces cerevisiae
192. 3 H2O + GTP <-> Diphosphate + Formate + 2,5-Diamino-6-hydroxy-4-(5'-phosphoribosylamino)-pyrimidine
   GTP cyclohydrolase II (EC 3.5.4.25): Escherichia coli ribA (P0A7I7)
   cofactors: Mg2+
193. H2O + 7,8-Dihydroneopterin 3'-triphosphate <-> Diphosphate + Dihydroneopterin phosphate
194. 7,8-Dihydroneopterin <-> Glycolaldehyde + 2-Amino-4-hydroxy-6-hydroxymethyl-7,8-dihydropteridine
   dihydroneopterin aldolase (EC 4.1.2.25): Escherichia coli folB (P0AC16); Haemophilus influenzae folB (P46362); Pneumocystis carinii fol1 (P29251)
195. 7,8-Dihydroneopterin 3'-triphosphate <-> Triphosphate + 6-Pyruvoyltetrahydropterin
   6-pyruvoyltetrahydropterin synthase (EC 4.2.3.12): Homo sapiens PTS (Q03393); Salmo salar
196. 3 H2O + 7,8-Dihydroneopterin 3'-triphosphate <-> 3 Phosphate + 7,8-Dihydroneopterin